MNXR167342: reaction in the MetaNetX namespace

Reaction: (9Z)-octadecenoyl-CoA (MNXM1364155) + 1-acyl-sn-glycero-3-phospho-(1'-sn-glycerol) (MNXM97181) = 1-acyl-2-(9Z-octadecenoyl)-sn-glycero-3-phospho-(1'-sn-glycerol) (MNXM146787) + CoA (MNXM727276)
Not balanced or not checked.

The same reaction in each source database:
- Rhea 37619: 1-acyl-sn-glycero-3-phospho-(1'-sn-glycerol) + (9Z)-octadecenoyl-CoA = 1-acyl-2-(9Z-octadecenoyl)-sn-glycero-3-phospho-(1'-sn-glycerol) + CoA
